MetaCyc pathway: glycerol-3-phosphate shuttle

2 reactions in ModelSEED biochemistry, ordered through shared intermediates.

1. rxn00611 | sn-Glycerol-3-phosphate:NAD+ 2-oxidoreductase | NAD + Glycerol-3-phosphate <=> NADH + H+ + Glycerone-phosphate | EC 1.1.1.8, 1.1.1.94; dG'0 5.6 +/- 1.0 kcal/mol (openTECR)
2. rxn26196 | anaerobic glycerol-3-phosphate dehydrogenase | Glycerol-3-phosphate + ETR-Quinones <=> Glycerone-phosphate + ETR-Quinols | EC 1.1.5.3

Classes: Generation of Precursor Metabolite and Energy

Contained in: Other